Predicted human protein complexes, hu.MAP 2.0, confidence level 2 of 5 (1 is the highest)

Complex 04249: FAM47A, LAIR1
Complex 04265: TXLNA, TXLNG
Complex 04268: BFSP1, BFSP2
Complex 04270: PSMB3, PSME2, PSMB5, PSMB4
Complex 04274: RPS6KC1, VPS39
Complex 04280: TOPBP1, CBLN4
Complex 04287: CDKN1A, CDKN1C, CCNE1, CCNE2, RBL1, CDK2
Complex 04303: TSNARE1, ZBTB21, CASQ2
Complex 04307: KCTD17, POLRMT, KCTD2, KCTD5
Complex 04312: DDX17, DHX15
Complex 04315: HLA-DRB1, HLA-DRB5
Complex 04323: ARPC1A, ARPC5L, ARPC1B, ARPC5, ACTR3, ARPC3, ARPC4, ACTR2, ARPC2
Complex 04326: RAD54L, NTAQ1
Complex 04327: ATP6AP1, TMEM199, ATP6AP2, CCDC115, VMA21
Complex 04333: CBX7, PHC2, PHC3, BMI1
Complex 04344: RPS4Y1, RPS4Y2
Complex 04352: ATP2A2, ATP1A1
Complex 04359: SPATA6L, KIF4A
Complex 04369: CSNK1D, CSNK1E
Complex 04376: SMC1B, RAD21, CDCA5, WAPL
Complex 04378: DOCK1, ELMO3
Complex 04382: DEPDC5, NPRL2
Complex 04395: ECHDC2, AUH
Complex 04398: LRWD1, ORC2, ORC6
Complex 04402: HSD17B8, CBR4
Complex 04410: NUDCD2, DDX3Y, DDX3X
Complex 04411: CHST6, CHST4
Complex 04412: VTI1A, VAMP8, STX12, STX10, OPTN
Complex 04416: RPL28, RPLP0, YBX1
Complex 04422: HMBOX1, MEMO1
Complex 04430: RNF123, UBAC1
Complex 04433: ENPP6, CRLF3
Complex 04436: SLC8A3, SLC8A2
Complex 04446: ZNHIT3, NUFIP1
Complex 04450: EIF2AK1, DELE1
Complex 04451: DNAJB6, MLF1
Complex 04454: TIMM8B, TIMM13, PDYN
Complex 04479: TACC2, TACC1
Complex 04480: CLIC2, CLIC5, TPRN
Complex 04483: COL4A1, PLOD1